ZBTB2: innate immunity interactions
Curated in InnateDB. Organism: Homo sapiens.

- ZBTB2 interacts with ELAVL1 (physical association; ZBTB2 rna). anti bait coimmunoprecipitation, epithelial cell, cervical cancer cell line, PMID 19322201
- ZNF219 interacts with ZBTB2 (physical association). anti tag coimmunoprecipitation, epithelial cell, embryonic kidney cell line, PMID 26186194